EC 2.4.1.326: aklavinone 7-L-rhodosaminyltransferase (BRENDA)
Reaction: dTDP-beta-L-rhodosamine + aklavinone = dTDP + aclacinomycin T
Class: Transferases > Glycosyltransferases > Hexosyltransferases
Synonyms: aklavinone 7-beta-L-rhodosaminyltransferase, AknS, AknS/AknT, AknT, Gtf
BRENDA pathways: aclacinomycin biosynthesis
KEGG pathways: Biosynthesis of secondary metabolites; Biosynthesis of type II polyketide products
MetaCyc pathways: aclacinomycin biosynthesis

Protein in Streptomyces galilaeus: studied in [Lu 2005, Leimkuhler 2007, Raety 2000]
Natural substrates and products in Streptomyces galilaeus: dTDP-beta-L-rhodosamine + aklavinone -> dTDP + aclacinomycin T [Lu 2005, Raety 2000]; dTDP-beta-L-rhodosamine + aklavinone -> dTDP + rhodosaminyl-aklavinone [Leimkuhler 2007]
Substrates and products in Streptomyces galilaeus: dTDP-4-amino-2-deoxyrhamnose + aklavinone -> dTDP + 4-O-(2,4-dideoxy-4-amino-alpha-L-rhamnopyranosyl)aklavinone [Lu 2005]; dTDP-4-amino-2-deoxyrhamnose + aklavinone -> dTDP + 4-O-(2,4-dideoxy-4-amino-alpha-L-rhamnosyl)aklavinone [Lu 2005]; dTDP-L-2-deoxyfucose + aklavinone -> dTDP + 4-O-(2-deoxy-alpha-L-fucosyl)aklavinone [Lu 2005, Leimkuhler 2007]; dTDP-L-2-deoxyfucose + epsilon-rhodomycinone -> dTDP + 4-O-(2-deoxy-alpha-L-fucosyl)-epsilon-rhodomycinone [Lu 2005]; dTDP-beta-L-rhodosamine + aklavinone -> dTDP + aclacinomycin T [Leimkuhler 2007]; dTDP-L-daunosamine + aklavinone -> dTDP + ? [Leimkuhler 2007]
Activators (+) in Streptomyces galilaeus: AKnT protein (the enzyme AknS has very low activity in the absence of the adjacently encoded AknT activator protein. At a 3:1 ratio in the 0.0025-0.01 mM range, AknT stimulates AknS kcat by 40fold for transfer of L-2-deoxyfucose to aklavinone) [Lu 2005]; AKnT protein (the optimal ratio of AknS to AknT is 1:3) [Leimkuhler 2007]
KM in Streptomyces galilaeus: 0.0031 mM for aklavinone (with dTDP-4-amino-2-deoxyrhamnose as cosubstrate, in 75 mM Tris (pH 7.5), 10 mM MgCl2, at 25°C) [Lu 2005]; 0.0035 mM for aklavinone (with dTDP-L-2-deoxyfucose as cosubstrate, in 75 mM Tris (pH 7.5), 10 mM MgCl2, at 25°C) [Lu 2005]; 0.046 mM for epsilon-rhodomycinone (with dTDP-L-2-deoxyfucose as cosubstrate, in 75 mM Tris (pH 7.5), 10 mM MgCl2, at 25°C) [Lu 2005]; 0.156 mM for dTDP-L-2-deoxyfucose (with epsilon-rhodomycinone as cosubstrate, in 75 mM Tris (pH 7.5), 10 mM MgCl2, at 25°C) [Lu 2005]; 0.2878 mM for dTDP-L-2-deoxyfucose (with aklavinone as cosubstrate, in 75 mM Tris (pH 7.5), 10 mM MgCl2, at 25°C) [Lu 2005]; 0.4072 mM for dTDP-4-amino-2-deoxyrhamnose (in 75 mM Tris (pH 7.5), 10 mM MgCl2, at 25°C) [Lu 2005]; 0.005 mM for aklavinone (in the presence of activator protein AknT, at pH 7.5 and 25°C) [Leimkuhler 2007]; 0.013 mM for aklavinone (in the absence of activator protein AknT, at pH 7.5 and 25°C) [Leimkuhler 2007]; 0.28 mM for dTDP-beta-L-rhodosamine (in the presence of activator protein AknT, at pH 7.5 and 25°C) [Leimkuhler 2007]; 0.349 mM for dTDP-beta-L-rhodosamine (in the absence of activator protein AknT, at pH 7.5 and 25°C) [Leimkuhler 2007]
kcat in Streptomyces galilaeus: 0.001 s-1 for epsilon-rhodomycinone (with dTDP-L-2-deoxyfucose as cosubstrate, in 75 mM Tris (pH 7.5), 10 mM MgCl2, at 25°C) [Lu 2005]; 0.001 s-1 for dTDP-L-2-deoxyfucose (with epsilon-rhodomycinone as cosubstrate, in 75 mM Tris (pH 7.5), 10 mM MgCl2, at 25°C) [Lu 2005]; 0.003 s-1 for dTDP-4-amino-2-deoxyrhamnose (in 75 mM Tris (pH 7.5), 10 mM MgCl2, at 25°C) [Lu 2005]; 0.003 s-1 for aklavinone (with dTDP-4-amino-2-deoxyrhamnose as cosubstrate, in 75 mM Tris (pH 7.5), 10 mM MgCl2, at 25°C) [Lu 2005]; 0.004 s-1 for dTDP-L-2-deoxyfucose (with aklavinone as cosubstrate, in 75 mM Tris (pH 7.5), 10 mM MgCl2, at 25°C) [Lu 2005]; 0.004 s-1 for aklavinone (with dTDP-L-2-deoxyfucose as cosubstrate, in 75 mM Tris (pH 7.5), 10 mM MgCl2, at 25°C) [Lu 2005]; 0.0083 s-1 for dTDP-beta-L-rhodosamine (in the absence of activator protein AknT, at pH 7.5 and 25°C) [Leimkuhler 2007]; 0.16 s-1 for dTDP-beta-L-rhodosamine (at pH 7.5 and 25°C) [Leimkuhler 2007]
Cloning in Streptomyces galilaeus: expressed in Escherichia coli BL21(DE3) cells [Lu 2005]; expressed in Escherichia coli XL1 Blue MRF' cells [Raety 2000]
Purification in Streptomyces galilaeus: Ni-NTA affinity column chromatography, and gel filtration [Lu 2005]
Names used in Streptomyces galilaeus: AknS [Lu 2005, Raety 2000]; AknS/AknT [Leimkuhler 2007]; Gtf [Leimkuhler 2007]; AknT [Raety 2000]

References:
[Lu 2005] Lu, W.; Leimkuhler, C.; Gatto, G.J. Jr. Kruger, R.G.; Oberthür, M.; Kahne, D.; Walsh, C.T.: AknT is an activating protein for the glycosyltransferase AknS in L-aminodeoxysugar transfer to the aglycone of aclacinomycin A (2005), Chem. Biol., 12, 527-534.
[Leimkuhler 2007] Leimkuhler, C.; Fridman, M.; Lupoli, T.; Walker, S.; Walsh, C.T.; Kahne, D. Characterization of rhodosaminyl transfer by the AknS/AknT glycosylation complex and its use in reconstituting the biosynthetic pathway of aclacinomycin A (2007), J. Am. Chem. Soc., 129, 10546-10550.
[Raety 2000] Raety, K.; Kunnari, T.; Hakala, J.; Maentsaelae, P.; Ylihonko, K. A gene cluster from Streptomyces galilaeus involved in glycosylation of aclarubicin (2000), Mol. Gen. Genet., 264, 164-172.